Pathway figure: Scheme illustrating the proposed HNO‐TRPA1‐CGRP signalling pathway at meningeal arteries innervated by trigeminal afferent nerve fibres (AD/C)
Paper: Meningeal blood flow is controlled by H2S‐NO crosstalk activating a HNO‐TRPA1‐CGRP signalling pathway. Mária Dux, et al. Br J Pharmacol. 2016 Feb;173(3):431-445. PMC4728414, F7

Caption: Scheme illustrating the proposed HNO‐TRPA1‐CGRP signalling pathway at meningeal arteries innervated by trigeminal afferent nerve fibres (Aδ/C). NO mainly produced by the endothelial NOS (eNOS) diffuses into perivascular nerve fibres, where HNO is formed together with H2S produced in the presence of neuronal CBS. HNO activates TRPA1 channels leading to Ca2+‐induced CGRP release. CGRP activates its receptors in arterial smooth muscle cells causing vasodilatation upon up‐regulation of the AC‐cAMP and other pathways. Experimentally used NO and H2S donors (NONOate, Na2S) and blockers of the NO and H2S generation (L‐NMMA, oxamic acid), as well as blockers of TRPA1 channels or CGRP receptors (HC030031 and CGRP 8‐37) are indicated in italics.
